Pathway figure: Schematic diagram suggested a neuroprotective mechanism for melatonin against LPS‐induced ROS, acute neuroinflammation, and neurodegeneration
Paper: Melatonin Stimulates the SIRT1/Nrf2 Signaling Pathway Counteracting Lipopolysaccharide (LPS)‐Induced Oxidative Stress to Rescue Postnatal Rat Brain. Shahid Ali Shah, et al. CNS Neurosci Ther. 2017 Jan;23(1):33-44. PMC6492734, F9
Candidate Homo sapiens genes, from OCR of the figure and alias matching: IRF6, SIRT1, GABPA, NFE2L2, HMOX1, NFKB1

Caption: Schematic diagram suggested a neuroprotective mechanism for melatonin against LPS‐induced ROS, acute neuroinflammation, and neurodegeneration. The diagram depicts a potential mechanism by which melatonin prevents LPS‐induced oxidative stress, acute neuroinflammation, and neurodegeneration via a SIRT1/Nrf2 signaling pathway in the hippocampal dentate gyrus region of PND7 rat brains.
